aluminum chlorhydrate
Homo sapiens, Comparative Toxicogenomics Database, MeSH C016976

Interactions in context:
- [aluminum chlorhydrate results in increased abundance of Aluminum] which affects the expression of BAX protein (PMID 31945389)
- [aluminum chlorhydrate results in increased abundance of Aluminum] which results in decreased expression of BCL2 protein (PMID 31945389)
- Fulvestrant inhibits the reaction [[aluminum chlorhydrate results in increased abundance of Aluminum] which results in decreased expression of BCL2 protein] (PMID 31945389)
- [aluminum chlorhydrate results in increased abundance of Aluminum] which results in decreased expression of BCL2L1 protein (PMID 31945389)
- [aluminum chlorhydrate results in increased abundance of Aluminum] which results in decreased expression of CASP9 protein (PMID 31945389)
- Fulvestrant inhibits the reaction [[aluminum chlorhydrate results in increased abundance of Aluminum] which results in decreased expression of CASP9 protein] (PMID 31945389)
- [aluminum chlorhydrate results in increased abundance of Aluminum] inhibits the reaction [Estradiol results in increased phosphorylation of ESR1 protein] (PMID 31945389)
- [aluminum chlorhydrate results in increased abundance of Aluminum] inhibits the reaction [NRG1 protein results in increased phosphorylation of ESR1 protein] (PMID 31945389)
- [aluminum chlorhydrate results in increased abundance of Aluminum] which results in increased expression of ESR1 protein (PMID 31945389)
- [Estradiol co-treated with [aluminum chlorhydrate results in increased abundance of Aluminum]] results in increased expression of ESR1 protein (PMID 31945389)
- [[aluminum chlorhydrate results in increased abundance of Aluminum] co-treated with [Tretinoin co-treated with Estradiol]] affects the localization of ESR2 protein (PMID 31945389)
- [[aluminum chlorhydrate results in increased abundance of Aluminum] which co-treated with Tretinoin] results in decreased expression of and affects the localization of ESR2 protein (PMID 31945389)
- [aluminum chlorhydrate results in increased abundance of Aluminum] which results in decreased expression of and affects the localization of ESR2 protein (PMID 31945389)
- [Estradiol co-treated with [aluminum chlorhydrate results in increased abundance of Aluminum]] results in decreased expression of ESR2 protein (PMID 31945389)
- [aluminum chlorhydrate results in increased abundance of Aluminum] which results in decreased expression of PCK1 protein (PMID 31945389)
- [aluminum chlorhydrate results in increased abundance of Aluminum] which results in decreased expression of TXN2 protein (PMID 31945389)

Effects on cell and tissue processes:
- [[aluminum chlorhydrate results in increased abundance of Aluminum] co-treated with [Estradiol co-treated with Tretinoin]] affects reactive oxygen species metabolic process, in Neurons, Cell Line, Tumor (PMID 31945389)
- [[[aluminum chlorhydrate results in increased abundance of Aluminum] co-treated with [Estradiol co-treated with Tretinoin]] affects reactive oxygen species metabolic process] which results in increased abundance of Reactive Oxygen Species, in Neurons, Cell Line, Tumor (PMID 31945389)
- [[aluminum chlorhydrate results in increased abundance of Aluminum] which co-treated with Tretinoin] affects reactive oxygen species metabolic process, in Neurons, Cell Line, Tumor (PMID 31945389)
- [[[aluminum chlorhydrate results in increased abundance of Aluminum] which co-treated with Tretinoin] affects reactive oxygen species metabolic process] which results in increased abundance of Reactive Oxygen Species, in Neurons, Cell Line, Tumor (PMID 31945389)
- [[aluminum chlorhydrate results in increased abundance of Aluminum] co-treated with [Estradiol co-treated with Tretinoin]] affects regulation of mitochondrial membrane potential, in Neurons, Cell Line, Tumor (PMID 31945389)
- [[aluminum chlorhydrate results in increased abundance of Aluminum] which co-treated with Tretinoin] affects regulation of mitochondrial membrane potential, in Neurons, Cell Line, Tumor (PMID 31945389)
